# Ganglioside SB1a(t18:0)

SwissLipids class SLM:000758382.
Synonyms: 3-O-sulfo-beta-D-galactosyl-(1->3)-N-acetyl-beta-D-galactosaminyl-(1->4)-(3-O-sulfo)-beta-D-galactosyl-(1->4)-beta-D-glucosyl-(1<->1')-ceramide(t18:0)(2-)
Parent class: 3-O-sulfo-beta-D-galactosyl-(1->3)-N-acetyl-beta-D-galactosaminyl-(1->4)-(3-O-sulfo)-beta-D-galactosyl-(1->4)-beta-D-glucosyl-(11')-ceramide(2-)
Formula: C45H79N2O30S2R
SMILES: O[C@H]1[C@H](O[C@@H](O[C@@H]2[C@H]([C@H](O[C@@H]3[C@H](OS(=O)(=O)[O-])[C@H]([C@H](O[C@@H]4[C@H](O[C@@H](OC[C@@H]([C@@H]([C@@H](CCCCCCCCCCCCCC)O)O)NC(=O)*)[C@@H]([C@H]4O)O)CO)O[C@@H]3CO)O)O[C@H](CO)[C@@H]2O)NC(C)=O)[C@@H]([C@H]1OS(=O)(=O)[O-])O)CO
ChEBI: CHEBI:142174
Lipid structures in the class: 85